RHEA:65384: 5'-(N(7)-methyl 5'-triphosphoguanosine)-[mRNA] diphosphatase

Enzyme classification: EC 3.6.1.59, 5'-(N(7)-methyl 5'-triphosphoguanosine)-[mRNA] diphosphatase
Equation: a 5'-end (N(2),N(2),N(7)-trimethyl 5'-triphosphoguanosine)-ribonucleoside in mRNA + H2O = (N(2),N(2),N(7))-trimethyl-GMP + a 5'-end diphospho-ribonucleoside in mRNA + 2 H(+)
Left side:
- a 5'-end (N(2),N(2),N(7)-trimethyl 5'-triphosphoguanosine)-ribonucleoside in mRNA: GENERIC:17171; reactive part a 5'-end (N(2),N(2),N(7)-trimethyl 5'-triphosphoguanosine)-(ribonucleoside) residue (CHEBI:167623)
- H2O [water]: CHEBI:15377; formula H2O, charge 0; SMILES O
Right side:
- (N(2),N(2),N(7))-trimethyl-GMP [N2,N2,N7-trimethylguanosine 5'-phosphate(1−)]: CHEBI:74434; formula C13H19N5O8P, charge -1; SMILES CN(C)c1nc2c(c(=O)[nH]1)[n+](C)cn2[C@@H]1O[C@H](COP(=O)([O-])[O-])[C@@H](O)[C@H]1O
- a 5'-end diphospho-ribonucleoside in mRNA: GENERIC:17165; reactive part a 5'-diphospho-ribonucleoside residue (CHEBI:167616)
- 2 x H(+) [hydron]: CHEBI:15378; formula H, charge 1; SMILES [H+]
Reaction SMILES (left to right): *O[C@H]1[C@@H](O)[C@H](*)O[C@@H]1COP(=O)([O-])OP(=O)([O-])OP(=O)([O-])OC[C@H]1O[C@@H](N2C=[N+](C)C3=C2N=C(N(C)C)NC3=O)[C@H](O)[C@@H]1O.[H]O[H]>>CN(C)C1=NC2=C(C(=O)N1)[N+](C)=CN2[C@@H]1O[C@H](COP(=O)([O-])[O-])[C@@H](O)[C@H]1O.*O[C@H]1[C@@H](O)[C@H](*)O[C@@H]1COP(=O)([O-])OP(=O)([O-])[O-].[H+].[H+]
Status: approved, chemically balanced.
Gene Ontology function: GO:0140932 5'-(N(7)-methyl 5'-triphosphoguanosine)-[mRNA] diphosphatase activity
General form of 1 reaction(s):
- a 5'-end (N(2),N(2),N(7)-trimethyl 5'-triphosphoguanosine)-purine ribonucleoside in mRNA + H2O = (N(2),N(2),N(7))-trimethyl-GMP + a 5'-end diphospho-(purine-ribonucleoside) in mRNA + 2 H(+) (RHEA:37103)

Enzymes curated in Swiss-Prot (2 proteins, 2 organisms):
- Ascaris suum (Pig roundworm) (Ascaris lumbricoides): m7GpppX diphosphatase (D3K0N9; experimental; PMID:15383679, PMID:22985415)
- Caenorhabditis elegans: dcs-1, m7GpppX diphosphatase (G5EFS4; experimental; PMID:15383679)

Literature: PMID:15383679
